A simplified schematic representation of the hexosamine biosynthetic pathway
Hexosamines, insulin resistance and the complications of diabetes: current status. Maria G. Buse. Am J Physiol Endocrinol Metab. ;290(1):E1-E8. PMC1343508, F1

A simplified schematic representation of the hexosamine biosynthetic pathway. The black arrows indicate that flux through the pathway can be increased by accelerating glucose entry or by inhibiting glycolysis distal to fructose-6-phosphate. GFAT: glucosamine-fructose-6-phosphate amidotransferase. (Adapted from Ref. )
